MNXR96469: Cystathionine beta-lyase

Reaction: L-homocysteine (MNXM123) + pyruvate (MNXM23) + NH4(+) (MNXM729302) = L,L-cystathionine (MNXM319) + H2O (WATER)
Mass and charge balanced.
EC numbers: 4.2.1.22 (cystathionine beta-synthase); 4.4.1.13 (cysteine-S-conjugate beta-lyase); 4.4.1.3 (dimethylpropiothetin dethiomethylase); 4.4.1.8 (Transferred entry: 4.4.1.13)

The same reaction in each source database:
- BiGG CBL (Cystathionine beta-lyase): L-Homocysteine + Ammonium + Pyruvate = L-Cystathionine + H2O H2O
- BiGG CBL_m (Cystathionine beta-lyase): Ammonium + Pyruvate + L-Homocysteine = H2O H2O + L-Cystathionine
- BiGG CYSTL (Cystathionine b-lyase): L-Homocysteine + Ammonium + Pyruvate = L-Cystathionine + H2O H2O
- BiGG CYSTLp (Cystathione b lyase peroxisomal): L-Homocysteine + Ammonium + Pyruvate = L-Cystathionine + H2O H2O
- KEGG R01286 (L-cystathionine L-homocysteine-lyase (deaminating; pyruvate-forming)): L-Cystathionine + H2O <=> L-Homocysteine + Ammonia + Pyruvate
- MetaCyc CYSTATHIONINE-BETA-LYASE-RXN (Beta-cystathionase; Cysteine lyase; Cystine lyase): L-cystathionine + H2O => L-homocysteine + pyruvate + ammonium
- Rhea 13965: L,L-cystathionine + H2O = L-homocysteine + pyruvate + NH4(+)
- SABIO-RK 1501: H2O + L-Cystathionine = Pyruvate + NH3 + L-Homocysteine
- ModelSEED rxn15166 (L-cystathionine L-homocysteine-lyase (deaminating; pyruvate-forming); Beta-cystathionase; Cysteine lyase; Cystine lyase; L-cystathionine L-homocysteine-lyase (deaminating; L-cystathionine L-homocysteine-lyase (deaminating); L-cystathionine L-homocysteine-lyase (deaminating, pyruvate-forming); R01286; beta-cystathionase; cystathione b-lyase; cystathionine L-homocysteine-lyase (deaminating); cystathionine b-lyase; cystathionine beta-lyase; cystine lyase; pyruvate-forming)): H2O + L-Cystathionine = NH3 + Pyruvate + Homocysteine
- ModelSEED rxn19347 (cystathionine L-homocysteine-lyase (deaminating); Beta-cystathionase; CYSTATHIONINE-BETA-LYASE-RXN.d; Cysteine lyase; Cystine lyase; L-cystathionine L-homocysteine-lyase (deaminating; L-cystathionine L-homocysteine-lyase (deaminating); L-cystathionine L-homocysteine-lyase (deaminating, pyruvate-forming); beta-cystathionase; cystathione b-lyase; cystathionine b-lyase; cystathionine beta-lyase; cystine lyase; pyruvate-forming)): H2O + L-Cystathionine = NH3 + Pyruvate + Homocysteine
- ModelSEED rxn30001 (cystathionine b-lyase; Beta-cystathionase; CYSTL; Cysteine lyase; Cystine lyase; L-cystathionine L-homocysteine-lyase (deaminating; L-cystathionine L-homocysteine-lyase (deaminating); L-cystathionine L-homocysteine-lyase (deaminating, pyruvate-forming); beta-cystathionase; cystathione b-lyase; cystathionine L-homocysteine-lyase (deaminating); cystathionine beta-lyase; cystine lyase; pyruvate-forming)): H2O + L-Cystathionine = NH3 + Pyruvate + Homocysteine
- ModelSEED rxn30363 (cystathione b-lyase, peroxisomal; Beta-cystathionase; CYSTLp; Cysteine lyase; Cystine lyase; L-cystathionine L-homocysteine-lyase (deaminating; L-cystathionine L-homocysteine-lyase (deaminating); L-cystathionine L-homocysteine-lyase (deaminating, pyruvate-forming); beta-cystathionase; cystathione b-lyase; cystathionine L-homocysteine-lyase (deaminating); cystathionine b-lyase; cystathionine beta-lyase; cystine lyase; pyruvate-forming)): H2O + L-Cystathionine = NH3 + Pyruvate + Homocysteine
- ModelSEED rxn30634 (CYSTATHIONINE-BETA-LYASE-RXN; Beta-cystathionase; Cysteine lyase; Cystine lyase; L-cystathionine L-homocysteine-lyase (deaminating; L-cystathionine L-homocysteine-lyase (deaminating); L-cystathionine L-homocysteine-lyase (deaminating, pyruvate-forming); beta-cystathionase; cystathione b-lyase; cystathionine L-homocysteine-lyase (deaminating); cystathionine b-lyase; cystathionine beta-lyase; cystine lyase; pyruvate-forming); reac_250): H2O + L-Cystathionine = NH3 + Pyruvate + Homocysteine
- ModelSEED rxn35282 (cystathionine beta-lyase; Beta-cystathionase; Cysteine lyase; Cystine lyase; L-cystathionine L-homocysteine-lyase (deaminating; L-cystathionine L-homocysteine-lyase (deaminating); L-cystathionine L-homocysteine-lyase (deaminating, pyruvate-forming); R_CBL; beta-cystathionase; cystathione b-lyase; cystathionine L-homocysteine-lyase (deaminating); cystathionine b-lyase; cystine lyase; pyruvate-forming)): H2O + L-Cystathionine = NH3 + Pyruvate + Homocysteine
- VMH CYSTL: Water + L-cystathionine => Ammonium + Pyruvate + L-homocysteine
